# JTE-013
Type: synthetic organic

Targets:
- P2RY10 [P2RY10] (antagonist; human; PMID 18466763)
- S1P2 receptor [S1PR2] (antagonist, selective; pIC50 7.8; human; PMID 12445827)
- S1P2 receptor [S1pr2] (antagonist; pIC50 7.7-7.8; rat; PMID 12557151, 12445827)